# The Trypanosoma Archaic Translocase of the Outer Membrane (T-ATOM) Family (TC 3.A.35)

Transporter Classification Database family. Class 3: Primary Active Transporters; subclass 3.A: P-P-bond-hydrolysis-driven transporters.

The Trypanosoma Archaic Translocase of the Outer Membrane (T-ATOM) Family

Mitochondria originated from proteobacterial endosymbionts, and their transition to organelles was tightly linked to establishment of the protein import pathways. The initial import of most proteins is mediated by the translocase of the outer membrane (TOM). Although TOM is common to all forms of mitochondria, an unexpected diversity of subunits between eukaryotic lineages has been predicted. However, experimental knowledge is limited to a few organisms, and so far, it remains unsettled whether the triplet-pore or the twin-pore structure is the generic form of TOM complex. Here, we analysed the TOM complex in hydrogenosomes, a metabolically specialised anaerobic form of mitochondria found in the excavate Trichomonas vaginalis. We demonstrate that the highly divergent β-barrel T. vaginalis TOM (TvTom)40-2 forms a translocation channel to conduct hydrogenosomal protein import. TvTom40-2 is present in high molecular weight complexes, and their analysis revealed the presence of four tail-anchored (TA) proteins. Two of them, Tom36 and Tom46, with heat shock protein (Hsp)20 and tetratricopeptide repeat (TPR) domains, can bind hydrogenosomal preproteins and most likely function as receptors. A third subunit, Tom22-like protein, has a short cis domain and a conserved Tom22 transmembrane segment but lacks a trans domain. The fourth protein, hydrogenosomal outer membrane protein 19 (Homp19) has no known homology. Furthermore, our data indicate that TvTOM is associated with sorting and assembly machinery (Sam)50 that is involved in β-barrel assembly. Visualisation of TvTOM by electron microscopy revealed that it forms three pores and has an unconventional skull-like shape. Although TvTOM seems to lack Tom7, our phylogenetic profiling predicted Tom7 in free-living excavates. Collectively, our results suggest that the triplet-pore TOM complex, composed of three conserved subunits, was present in the last common eukaryotic ancestor (LECA), while receptors responsible for substrate binding evolved independently in different eukaryotic lineages.The proteins listed under 3.A.35.1.1 are from T. cruzi, but not all components of this system are available in NCBI. Therefore, on some occasions, the homologs from T. vaginalis or T. brucei are provided.